Reaction: Trans-3-enoyl-CoAs (MNXM683722) = TRANS-D2-ENOYL-COA (MNXM683727)
Not balanced or not checked.
Compounds:
- Trans-3-enoyl-CoAs (MNXM683722; seedM:cpd28272), C25H35N7O17P3S*, charge -4, SMILES [*]/C=C/CC(=O)SCCNC(=O)CCNC(=O)[C@H](O)C(C)(C)COP(=O)([O-])OP(=O)([O-])OC[C@H]1O[C@@H](N2C=NC3=C(N)N=CN=C32)[C@H](O)[C@@H]1OP(=O)([O-])[O-]
- TRANS-D2-ENOYL-COA (MNXM683727; seedM:cpd28232), C25H35N7O17P3S*, charge -4, SMILES [*]C/C=C/C(=O)SCCNC(=O)CCNC(=O)[C@H](O)C(C)(C)COP(=O)([O-])OP(=O)([O-])OC[C@H]1O[C@@H](N2C=NC3=C(N)N=CN=C32)[C@H](O)[C@@H]1OP(=O)([O-])[O-]

The same reaction in each source database:
- ModelSEED: Trans-3-enoyl-CoAs = TRANS-D2-ENOYL-COA

Names: RXN-7836.c; RXN-7836.x; Delta(3)-Delta(2)-enoyl-CoA isomerase
EC numbers: 5.3.3.8 (Delta(3)-Delta(2)-enoyl-CoA isomerase)
Source identifiers: ModelSEED rxn24471, ModelSEED rxn24472
MetaNetX MNXR177014
